RHEA:83631: 1,N(2)-ethenoguanine + O2 + H2O = 2-oxo-ethenoguanine + H2O2

Left side:
- 1,N(2)-ethenoguanine [1,N2-ethenoguanine]: CHEBI:134096; formula C7H5N5O, charge 0; SMILES O=c1c2nc[nH]c2nc2[nH]ccn12
- O2 [dioxygen]: CHEBI:15379; formula O2, charge 0; SMILES O=O
- H2O [water]: CHEBI:15377; formula H2O, charge 0; SMILES O
Right side:
- 2-oxo-ethenoguanine: CHEBI:233226; formula C7H5N5O2, charge 0; SMILES O=c1[nH]c2nc3[nH]ccn3c(=O)c2[nH]1
- H2O2 [hydrogen peroxide]: CHEBI:16240; formula H2O2, charge 0; SMILES OO
Reaction SMILES (left to right): O=C1C2=C(N=C3NC=CN13)NC=N2.O=O.[H]O[H]>>O=C1NC2=C(N1)C(=O)N1C=CNC1=N2.[H]OO[H]
Status: approved, chemically balanced.

Literature: PMID:19132922
